A lipid-related gene of Arabidopsis thaliana (LIPID MAPS Proteome Database).

EC Number: 2.4.99.18
Catalytic Activity: Dolichyl diphosphooligosaccharide + [protein]- L-asparagine = dolichyl diphosphate + a glycoprotein with the oligosaccharide chain attached by N-beta-D-glycosyl linkage to a protein L-asparagine.
Disruption Phenotype: Embryo-lethal. {ECO:0000269 PubMed:15860005}.
Function: Essential subunit of the N-oligosaccharyl transferase (OST) complex which catalyzes the transfer of a high mannose oligosaccharide from a lipid-linked oligosaccharide donor to an asparagine residue within an Asn-X-Ser/Thr consensus motif in nascent polypeptide chains. {ECO:0000269 PubMed:15860005}.
Pathway: Protein modification; protein glycosylation.
Similarity: Belongs to the DDOST 48 kDa subunit family. {ECO:0000305}.
Subcellular Location: Endoplasmic reticulum membrane {ECO:0000250}; Single-pass type I membrane protein {ECO:0000250}.
Subunit: Component of the oligosaccharyltransferase (OST) complex. {ECO:0000250}.
KEGG pathways: N-Glycan biosynthesis; Protein processing in endoplasmic reticulum
Reactome pathways: SRP-dependent cotranslational protein targeting to membrane
GO function: dolichyl-diphosphooligosaccharide-protein glycotransferase activity (IEA)
GO process: plant-type cell wall organization (IMP); protein N-linked glycosylation via asparagine (IMP); unidimensional cell growth (IMP)
GO component: endoplasmic reticulum (IDA); Golgi apparatus (IDA); integral component of membrane (IEA); membrane (IDA); nucleolus (IDA); oligosaccharyltransferase complex (ISS); plant-type cell wall (IDA); plasmodesma (IDA); vacuolar membrane (IDA); vacuole (IDA)
Domains: Dolichyl-diphosphooligosaccharide--protein glycosyltransferase subunit WBP1

The entry described above is DGL1, dolichyl-diphosphooligosaccharide-protein glycosyltransferase subunit (Arabidopsis thaliana).